# naringenin degradation protein FdeB
KEGG ortholog K26184
Symbol: fdeB

Reactions catalysed:
* 5-(4-Hydroxyphenyl)-3-oxovalero-delta-lactone + H2O <=> 5-Hydroxy-5-(4-hydroxyphenyl)-3-oxopentanoate (R13077)

Pathways:
* Degradation of flavonoids (map00946)

Cross-references:
* COG: COG1506

References:
* Marin AM et al. Naringenin degradation by the endophytic diazotroph Herbaspirillum seropedicae SmR1. Microbiology (Reading) 159:167-175 (2013) doi:10.1099/mic.0.061135-0
* Maria Marin A et al. Genetic and functional characterization of a novel meta-pathway for degradation of naringenin in Herbaspirillum seropedicae SmR1. Environ Microbiol 18:4653-4661 (2016) doi:10.1111/1462-2920.13313
